MNXR200030: reaction in the MetaNetX namespace

Reaction: H(+) (MNXM1) + prostaglandin E2 (MNXM661) = 11beta-PGE2 (MNXM468325)
Mass and charge balanced.

The same reaction in each source database:
- MetaCyc RXN-23411: prostaglandin E2 => 11-epi-prostaglandin E2
